The Thermostable Direct Hemolysin (TDH) Family (TC 1.C.100)

Transporter Classification Database family. Class 1: Channels/Pores; subclass 1.C: Pore-Forming Toxins (Proteins and Peptides). 4 transport systems.

1.C.100.1.1  Thermostable direct hemolysin or Kanagawa haemolysin, TDH, Tdh2, trh of 189 aas. It exhibits monovalent cation selectivity in the order: Cs+ > Li+ > K+ > Rb+ > Na+, confirming that TDH is the important leak-inducing agent (Huntley and Hall 1994). The crystal structure is known (3A57_A); Ohnishi et al., 2011). Assembly of a multivalent aptamer efficiently inhibits the thermostable direct hemolysin toxicity induced by Vibrio parahaemolyticus (Chen et al. 2024).
  Example: TDH of Vibrio parahaemolyticus (B3IW71) [Bacteria]
  Substrates: sodium(1+), potassium(1+), rubidium(1+), molecule
  Protein: B3IW71 - Thermostable direct hemolysin - Vibrio parahaemolyticus - 1 TMS
  PMIDs: 18598741
  Pfam: PF03347

1.C.100.1.2  TDH-related hemolysin, TRH (67% similarity to TDH (Ohnishi et al., 2011))
  Example: TRH of Vibrio parahaemolyticus (Q5DMU5) [Bacteria]
  Substrates: molecule
  Protein: Q5DMU5 - Trh - Vibrio parahaemolyticus - 1 TMS
  PMIDs: 16689720
  Pfam: PF03347

1.C.100.1.3  Thermostable direct hemolysin-family toxin,TDH. partial, 151 aa
  Example: TDH of Vibrio cholerae
  Protein: EKF9241902.1 - thermostable direct hemolysin-family toxin, partial - Vibrio cholerae

1.C.100.1.4  
  Substrates: molecule
  Protein: 9L9M_A